MNXR186088: endothelin-converting enzyme 1

Reaction: Peptides-holder + Endothelin-1 = Big endothelin + H2O
Not balanced or not checked.
Compounds:
- Peptides-holder (MNXM1091371; seedM:cpd36163), C2H3NO2*2, charge 0, SMILES [*][NH2+][C@@H]([*])C(=O)[O-]
- Endothelin-1 (MNXM17495; sabiorkM:27895), C109H159N25O32S5, charge 0, SMILES CC[C@H](C)[C@H](N=C(O)[C@H](CC(=O)O)N=C(O)[C@H](CC(C)C)N=C(O)[C@H](CC1=CN=CN1)N=C(O)[C@@H]1CSSC[C@H](N)C(O)=N[C@@H](CO)C(O)=N[C@H]2CSSC[C@H](N=C(O)[C@H](CCC(=O)O)N=C(O)[C@H](CCCCN)N=C(O)[C@H](CC(=O)O)N=C(O)[C@H](CCSC)N=C(O)[C@H](CC(C)C)N=C(O)[C@H](CO)N=C(O)[C@H](CO)N=C2O)C(O)=N[C@@H](C(C)C)C(O)=N[C@@H](CC2=CC=C(O)C=C2)C(O)=N[C@@H](CC2=CC=CC=C2)C(O)=N1)C(O)=N[C@H](C(O)=N[C@@H](CC1=CNC2=CC=CC=C12)C(=O)O)[C@@H](C)CC
- Big endothelin (MNXM16350; chebi:80239)
- H2O (WATER; mnx:WATER), H2O, charge 0, SMILES [H]O[H]
EC numbers: 3.4.24.71 (endothelin-converting enzyme 1)

The same reaction in each source database:
- ModelSEED rxn45075: H2O + big-endothelin = endothelin-1 + Peptides-holder
